Organism: Escherichia coli K-12 MG1655
General function: transcription, DNA-templated
Specific function: Appears to be the positive activator of UhpT transcription.

## Gene Ontology
Function: carbohydrate transport; cytoplasm; DNA binding; phosphorelay signal transduction system; regulation of transcription, DNA-templated; sequence-specific DNA binding transcription factor activity; transcription, DNA-templated

Protein: Transcriptional regulatory protein UhpA (uhpA, b3669, UniProt P0AGA6)